Gangliosides
Rattus norvegicus, Comparative Toxicogenomics Database, MeSH D005732

Gangliosides results in increased expression of mRNA:
- Il1b, Il6, Tnf (PMID 16651628)

Gangliosides results in decreased expression of protein:
- Tlr4 (PMID 16651628)

Interactions in context:
- CD14 protein affects the reaction [Gangliosides results in increased expression of IL1B mRNA] (PMID 16651628)
- CD14 protein affects the reaction [Gangliosides results in increased expression of TNF mRNA] (PMID 16651628)
- CD14 protein affects the reaction [Gangliosides results in increased secretion of Nitric Oxide] (PMID 16651628)
- TLR4 protein affects the reaction [Gangliosides results in increased expression of IL1B mRNA] (PMID 16651628)
- TLR4 protein promotes the reaction [Gangliosides results in increased expression of IL6 mRNA] (PMID 16651628)
- TLR4 protein affects the reaction [Gangliosides results in increased expression of TNF mRNA] (PMID 16651628)

Effects on cell and tissue processes:
- Gangliosides inhibits the reaction [Streptozocin results in decreased regulation of organ growth], in Sciatic Nerve (PMID 2452237)
